MNXR150592: fumonisin B1 acylhydrolase

Reaction: 2 H(+) + (2S,3S,5R,10R,12S,14S,15R,16R)-2-amino-12,16-dimethylicosane-3,5,10,14,15-pentol + 2 tricarballylate = fumonisin B1 + 2 H2O
Mass and charge balanced.
Compounds:
- H(+) (MNXM1; mnx:PROTON), H, charge 1, SMILES [H+]
- (2S,3S,5R,10R,12S,14S,15R,16R)-2-amino-12,16-dimethylicosane-3,5,10,14,15-pentol (MNXM4173; chebi:62526), C22H48NO5, charge 1, SMILES CCCC[C@@H](C)[C@@H](O)[C@@H](O)C[C@@H](C)C[C@H](O)CCCC[C@@H](O)C[C@H](O)[C@H](C)[NH3+]
- tricarballylate (MNXM4854; chebi:62517), C6H5O6, charge -3, SMILES O=C([O-])CC(CC(=O)[O-])C(=O)[O-]
- fumonisin B1 (MNXM737533; chebi:62554), C34H56NO15, charge -3, SMILES CCCC[C@@H](C)[C@@H](OC(=O)C[C@@H](CC(=O)[O-])C(=O)[O-])[C@H](C[C@@H](C)C[C@H](O)CCCC[C@@H](O)C[C@H](O)[C@H](C)[NH3+])OC(=O)C[C@@H](CC(=O)[O-])C(=O)[O-]
- H2O (WATER; mnx:WATER), H2O, charge 0, SMILES [H]O[H]
EC numbers: 3.1.1.87 (fumonisin B1 esterase)

The same reaction in each source database:
- KEGG R09674 (fumonisin B1 acylhydrolase): Fumonisin B1 + 2 H2O <=> Aminopentol + 2 Propane-1,2,3-tricarboxylate
- MetaCyc RXN-12265: fumonisin B1 + 2 H2O => 2 H+ + aminopentol + 2 propane-1,2,3-tricarboxylate
- Rhea 30363: fumonisin B1 + 2 H2O = (2S,3S,5R,10R,12S,14S,15R,16R)-2-amino-12,16-dimethylicosane-3,5,10,14,15-pentol + 2 tricarballylate + 2 H(+)
- ModelSEED rxn16519 (fumonisin B1 acylhydrolase; R09674; fumD (gene name); fumonisin B1 esterase): 2 H2O + Fumonisin B1 = 2 H+ + 2 tricarballylate + Aminopentol
